# DVU0309 regulon

Organism: Desulfovibrio vulgaris Hildenborough
Source: RegPrecise 3
Regulator type: Transcription factor
Size: 2 genes in 2 operons
Method: comparative genomics reconstruction; positions are relative to the first gene's start codon

Regulated operons:
- COG4125. Sites: TCCATCTGTTTTTCAGATAGA at -85 (score 5.7); TCAATCCGTCTTCCAGATAGA at -52 (score 5.1). Genes: COG4125 (DVU0308): membrane protein, putative.
- DVU0309. Sites: TCTATCTGGAAGACGGATTGA at -61 (score 5.1); TCTATCTGAAAAACAGATGGA at -28 (score 5.7). Genes: DVU0309: transcriptional regulator, LysR family.

Regulator family: LysR
Regulator locus tag: DVU0309
Regulog: DVU0309 - Desulfovibrionales
